Curated chemical-gene interactions, Comparative Toxicogenomics Database
Organism: Canis lupus familiaris

The compound affects the expression of protein:
- ESR1 (PMID 16483645)

Interactions in context:
- ABCC2 protein affects the transport of the compound (PMID 15507541)

Effects on cell and tissue processes:
- the compound results in increased lipid droplet formation, in Adipose Tissue, Stem Cells, Cells, Cultured (PMID 38866337)

Compound: Estradiol (MeSH D004958)
